Operon: rnmV to ksgA operon
Species: Bacillus subtilis 168
Database: SubtiWiki

Genes in order:
1. rnmV (BSU_00410): endoribonuclease M5
2. ksgA (BSU_00420): rRNA adenine dimethyltransferase
